Type: protein
Organism: Homo sapiens

Curated causal relations that act on it:
- PAK2 (Serine/threonine-protein kinase PAK 2) up-regulates [this protein] by phosphorylation at Ser207 (LHCLRRDsHKIDNYL).
  Evidence (PMID 19555049; Homo sapiens): Phosphorylated form of [this protein] has a higher affinity for heparin.
- HOXA11 (Homeobox protein Hox-A11) increases the expression of [this protein] by transcriptional regulation.
  Evidence (PMID 19727442; Homo sapiens, endometrial stromal cell): HoxA-11 enhanced upregulation of [this protein] only in differentiated cells.

Regulated entity: PRL
Identifier: P01236
Protein name: Prolactin